Organism: Oryza sativa

Steps in order:

Step 1. NADPH + L-Lys + alpha-ketoglutarate-----> SACN + H2O + NADP+
Inputs: 2OG [mitochondrial matrix] + L-Lys [mitochondrial matrix] + NADPH [mitochondrial matrix]
Outputs: H2O + NADP+ [mitochondrial matrix] + SACN [mitochondrial matrix]
Catalysed by: LKR/SDH (OsLKR/SDH) [mitochondrion], saccharopine dehydrogenase (NADP+, L-lysine-forming) activity (EC 1.5.1.8)
The first enzyme in the Lys catabolic pathway, Lys-ketoglutarate reductase (LKR), condenses Lys and α-ketoglutarate into saccharopine.
Where:
  2OG = 2-oxoglutarate(2-)
  L-Lys = L-lysinium(1+)
  SACN = L-saccharopinate(1-)
Leads to: step 2

Step 2. Translocation of saccharopine
Outputs: SACN
Takes place in: plastid
Leads to: step 3

Step 3. Saccharopine ---> 2-aminoadipate-6-semialdehyde
Inputs: H2O + SACN [plastid] + NAD+ [plastid stroma]
Outputs: 2-aminoadipate-6-semialdehyde [plastid] + L-Glu [plastid stroma] + NADH [plastid stroma]
Catalysed by: SDH (Os12g0137200) [plastid], saccharopine dehydrogenase (NAD+, L-glutamate-forming) activity (EC 1.5.1.9)
The second enzyme, saccharopine dehydrogenase (SDH), converts saccharopine into α-amino adipic semi-aldehyde and glutamate.
Where:
  2-aminoadipate-6-semialdehyde = allysine
  L-Glu = L-glutamate(1-)
Leads to: step 4

Step 4. Translocation of 2-aminoadipate-6-semialdehyde
Inputs: 2-aminoadipate-6-semialdehyde [plastid]
Outputs: 2-aminoadipate-6-semialdehyde [mitochondrial matrix]
Leads to: step 5

Step 5. 2-aminoadipate-6-semialdehyde + NAD + H2O ---> alpha-aminoadipate + NADH
Inputs: H2O + 2-aminoadipate-6-semialdehyde [mitochondrial matrix] + NAD+ [mitochondrial matrix]
Outputs: alpha-aminoadipate [mitochondrial matrix] + NADH [mitochondrial matrix]
Catalysed by: aminoadipate semialdehyde dehydrogenase (Os09g0440300) [mitochondrial matrix], L-aminoadipate-semialdehyde dehydrogenase [NAD(P)+] activity (EC 1.2.1.31)
Where:
  alpha-aminoadipate = 2-aminoadipic acid
Leads to: step 6

Step 6. alpha-aminoadipate + alpha-ketoglutarate ---> alpha-ketoadipate + L-Glu
Inputs: 2OG + alpha-aminoadipate
Outputs: L-Glu + 2-OA
Takes place in: mitochondrial matrix
Where:
  2-OA = 2-oxoadipate(2-)
Leads to: step 7

Step 7. 2-ketoadipate + lipoamide ---> S-glutaryldihydroliopamide + CO2
Inputs: 2-OA + LIPAM
Outputs: S-glutaryldihydrolipoamide + CO2
Takes place in: mitochondrial matrix
Catalysed by: 2-oxoglutarate dehydrogenase E1 component, oxoglutarate dehydrogenase (succinyl-transferring) activity (EC 1.2.4.2)
Where:
  LIPAM = lipoamide
  S-glutaryldihydrolipoamide = S(8)-glutaryldihydrolipoamide
  2-oxoglutarate dehydrogenase E1 component = any of 2-oxoglutarate dehydrogenase E1 component (Os07g0695800), 2-oxoglutarate dehydrogenase E1 component (Os04g0390000)
Leads to: step 8

Step 8. S-glutaryldihydrolipoamide + succinyl-CoA ----> Glutaryl-CoA + S-succinyldihydrolipoamide
Inputs: S-glutaryldihydrolipoamide + SUCC-CoA
Outputs: S-succinyldihydrolipoamide + GL-CoA
Takes place in: mitochondrial matrix
Catalysed by: 2-oxoglutarate dehydrogenase E2 component, dihydrolipoyllysine-residue succinyltransferase activity (EC 2.3.1.61)
Where:
  SUCC-CoA = succinyl-CoA(5-)
  S-succinyldihydrolipoamide = S(8)-succinyldihydrolipoamide
  GL-CoA = glutaryl-CoA(5-)
  2-oxoglutarate dehydrogenase E2 component = any of 2-oxoglutarate dehydrogenase E2 component (Os04g0394200)

Participating genes (6): Os04g0390000, Os04g0394200, Os07g0695800, Os09g0440300, Os12g0137200, OsLKR/SDH

Pathway: Lysine degradation II
Plant Reactome R-OSA-1119365

Parent pathway: Amino acid catabolism

Lysine catabolism is one of the most highly regulated metabolic pathways in plants. Lysine catabolism may serve to regulate lysine homeostasis in some tissues, while efficiently converting lysine to glutamate and then to other stress-related metabolites in response to stress and in certain developmental processes. The first two enzymatic steps of the pathway are catalyzed by lysine-α-ketoglutarate reductase (LKR) and saccharopine dehydrogenase (SDH), which are separate domains of a bifunctional polypeptide LKR-SDH (Gonçalves-Butruille et al., 1996). LKR-SDH gene has been reported to produce transcripts for the bifunctional enzyme and separate monofunctional transcripts. Despite the physical linkage, LKR and SDH possess significantly different pH values for their activity. The structure and regulatory properties of the gene for LKR–SDH reveal that it involves a putative internal promoter in the middle of the gene so that encode both bifunctional LKR–SDH and monofunctional SDH. Bifunctional and monofunctional isoforms is species specific and enzyme has different physiological roles in different taxa. The level of LKR in plants was shown to be significantly up-regulated in inflorescence tissues and developing seeds, as well as in response to osmotic stress (Karchi et al., 1994; Karchi et al., 1995; Tang et al., 1997; Deleu et al., 1999).
Data source: RiceCyc
References, PMID: 26384576, 11080311, 14764908, 11312138, 26735064, 11354603, 10908876, 9286108, 20565711